Lipids in regulating NLRP3 inflammasome
The NLRP3 Inflammasome: Metabolic Regulation and Contribution to Inflammaging. Allison K. Meyers, et al. Cells. 2020 Aug;9(8):1808. PMC7463618, F3

The role of lipids in regulating NLRP3 inflammasome. Lipid species are highly diverse and can either promote or inhibit NLRP3 inflammasome activity. Inflammasome priming, following the first hit, is promoted by both cholesterol crystals and the activity of fatty acid synthase (FASN) during fatty acid synthesis, whereas ω-3 polyunsaturated fatty acids (PUFA) such as docosahexaenoic acid (DHA) inhibit priming and inflammasome complex assembly via cell-surface receptors GPR120 and GPR40. Cholesterol crystals, oxidized LDL (ox-LDL), or saturated fatty acids (SFAs) can be internalized and form crystallized particles within lysosomes. Lipid crystallization can lead to lysosomal membrane rupture, which promotes NLRP3 activation in part by releasing cathepsins and enhancing mtROS production. The saturated fatty acid palmitate can also activate NLRP3 inflammasome by inactivating AMP-activated protein kinase (AMPK) and autophagy, leading to increased mtROS, whereas the monounsaturated oleic acid can inhibit this process. Finally, the fatty acid oxidation pathway promotes inflammasome activation via NADPH oxidase 4 (NOX4)-dependent upregulation of carnitine palmitoyltransferase 1a (CPT1a), likely through mtROS as well. Green lines denote the promotion of NLRP3 activity, whereas red lines denote the inhibition of NLRP3 inflammasome activity. DAMPs: danger-associated molecular patterns, FAO: fatty acid oxidation, GPR: G-protein coupled receptors, PAMPs: pathogen-associated molecular patterns, and UCP-2: mitochondrial uncoupling protein.

Automatic matches of the figure's words to Homo sapiens gene names (unchecked): TLR4, CD36, CPT1A, UCP2, NOX4, FASN, NLRP3
